DHCR24: pathway-derived functional interactions
Reactome functional interaction network. Organism: Homo sapiens.

DHCR24 is acted on by [activation, expression control] SREBF1.
DHCR24 is acted on by [activation] SREBF2.